Pathway figure: This study
Paper: Tumour-derived exosomal lncRNA-SOX2OT promotes bone metastasis of non-small cell lung cancer by targeting the miRNA-194-5p/RAC1 signalling axis in osteoclasts. Jianjiao Ni, et al. Cell Death Dis. 2021 Jul;12(7):662. PMC8253828, F7
Text mining of the figure suggests these Homo sapiens genes: SOX2-OT, PTHLH, TGFB1, TGFB2, TGFB3, BTF3P11, TNFRSF11B, TNFSF11, RAC1, RNASE1

Caption: A schematic model showing that tumour-derived exosomal lncRNA-SOX2OT promotes the bone metastasis of the lung cancer by targeting the RAC1 signalling pathway through miRNA-194-5p in osteoclasts.
